# guanine nucleotide exchange factor
KEGG ortholog K19952
Symbol: RABIF, MSS4, DSS4

Functional classification:
KEGG Orthology (KO) > Brite Hierarchies > Protein families: genetic information processing > Membrane trafficking
Membrane trafficking > Exocytosis > Small GTPases and associated proteins > Rab associated proteins

Genes in model organisms:
Homo sapiens (human): RABIF
Mus musculus (house mouse): Rabif
Drosophila melanogaster (fruit fly): strat
Caenorhabditis elegans (nematode): mdt-9, ZK970.8
Saccharomyces cerevisiae (budding yeast): DSS4
Rattus norvegicus (rat): 120100841, Rabif
Danio rerio (zebrafish): rabif
Schizosaccharomyces pombe (fission yeast): dss4

Cross-references:
GO: 0005085

References:
Yu H and Schreiber SL. Structure of guanine-nucleotide-exchange factor human Mss4 and identification of its Rab-interacting surface. Nature 376:788-91 (1995) PMID:7651540
Collins RN et al. Interactions of nucleotide release factor Dss4p with Sec4p in the post-Golgi secretory pathway of yeast. J Biol Chem 272:18281-9 (1997) PMID:9218467
